MNXR161039: Phospholipase A2(C16:0,C20:4)

Reaction: Lysophosphatidyl choline(plasmodium,C16:0) (MNXM1093302) + (5Z,8Z,11Z,14Z)-eicosatetraenoate (MNXM1107770) = Phosphatidyl choline(plasmodium,C16:0,C20:4) (MNXM1093829) + H2O (WATER)
Not balanced or not checked.
Compounds:
- Lysophosphatidyl choline(plasmodium,C16:0) (MNXM1093302; biggM:lpchol_pf_16_0)
- (5Z,8Z,11Z,14Z)-eicosatetraenoate (MNXM1107770; chebi:32395), C20H31O2, charge -1, SMILES CCCCC/C=C\C/C=C\C/C=C\C/C=C\CCCC(=O)[O-]
- Phosphatidyl choline(plasmodium,C16:0,C20:4) (MNXM1093829; biggM:pchol_pf_16_0_20_4)
- H2O (WATER; mnx:WATER), H2O, charge 0, SMILES [H]O[H]

The same reaction in each source database:
- BiGG PLA2_2_16_0_20_5 (Phospholipase A2(C16:0,C20:4)): H+ + Arachidonic acid + Lysophosphatidyl choline(plasmodium,C16:0) = H2O H2O + Phosphatidyl choline(plasmodium,C16:0,C20:4)
